# beta-lactamase class D OXA-134
KEGG ortholog K19319
Symbol: blaOXA-134
EC: 3.5.2.6

[Pathways]
* beta-Lactam resistance (map01501)

[Modules]
* Carbapenem resistance (M00851)

[Functional classification]
* KEGG Orthology (KO) > Brite Hierarchies > Protein families: signaling and cellular processes > Antimicrobial resistance genes
* Enzymes > 3. Hydrolases > 3.5  Acting on carbon-nitrogen bonds, other than peptide bonds > 3.5.2  In cyclic amides > 3.5.2.6  beta-lactamase
* Antimicrobial resistance genes > Gene variants > beta-Lactamase genes > Class D [MT]
* Antimicrobial resistance: KEGG signatures [br01600.html] > Signature KOs for antimicrobial resistance

[Cross-references]
* COG: COG2602
* GO: 0008800 0008658

[References]
* Figueiredo S et al. OXA-134, a naturally occurring carbapenem-hydrolyzing class D beta-lactamase from Acinetobacter lwoffii. Antimicrob Agents Chemother 54:5372-5 (2010) doi:10.1128/AAC.00629-10
